TMPO: innate immunity interactions
Curated in InnateDB. Organism: Homo sapiens.

YWHAE interacts with TMPO (physical association). anti tag coimmunoprecipitation, epithelial cell, embryonic kidney cell line, PMID 20462248; affinity chromatography technology, PMID 20462248